Pathway figure: Proposed pathway of antitumor effects of SDA in PCa cells
Paper: The Combination of Omega-3 Stearidonic Acid and Docetaxel Enhances Cell Death over Docetaxel Alone in Human Prostate Cancer Cells. Mahmoud Mansour, et al. J Cancer. 2018;9(23):4536-4546. PMC6277657, F10
Text mining of the figure suggests these Homo sapiens genes: CASP14, CASP7, CASP8, CASP10, CASP12, CASP1, CASP9, CASP5, CASP6, NFKB1, B4GALNT2, ABCB1, CASP2, CASP3, CASP4

Caption: Proposed pathway of antitumor effects of SDA in PCa cells. The antitumor effect of SDA seems to be mediated by several mechanisms that include: (1) inhibition of NF-κB and AR nuclear factors that promote PCa cell growth and inhibit apoptosis; (2) production of apoptosis initiator caspase 9 and subsequent activation of the effector caspase 3, which suggests apoptosis through the intrinsic mitochondrial pathway; (3) inhibition of P-glycoprotein (P-gp) or ABCB1 drug efflux transporter encoded by the MDR1 gene causing increased intracellular accumulation of DOC. The effect of SDA on P-gp is supported by our group's previous study that showed inhibition of P-gp in HEK293 cells that stably expressed P-gp.
